MetaCyc pathway: NADH to dimethyl sulfoxide electron transfer

3 reactions in ModelSEED biochemistry, ordered through shared intermediates.

1. rxn19546 | dimethyl sulfide:menaquinone oxidoreductase | DMSO + Menaquinols <=> H2O + Methyl sulfide + Menaquinones | EC 1.8.5.3
2. rxn26317 | RXN0-5388.c | NADH + H+ + Menaquinones <=> NAD + Menaquinols | EC 1.6.5.-
3. rxn47398 | unnamed reaction | NADH [inside] + 5 H+ [inside] + Menaquinones [inside] <=> NAD [inside] + 4 H+ [outside] + Menaquinols [inside]

Classes: Electron Transfer; Anaerobic Respiration; ; Generation of Precursor Metabolite and Energy